D-cellohexaono-1,5-lactone (cpd38377) in ModelSEED biochemistry

formula C36H60O31, charge 0; SMILES O=C1O[C@H](CO)[C@@H](O[C@@H]2O[C@H](CO)[C@@H](O[C@@H]3O[C@H](CO)[C@@H](O[C@@H]4O[C@H](CO)[C@@H](O[C@@H]5O[C@H](CO)[C@@H](O[C@@H]6O[C@H](CO)[C@@H](O)[C@H](O)[C@H]6O)[C@H](O)[C@H]5O)[C@H](O)[C@H]4O)[C@H](O)[C@H]3O)[C@H](O)[C@H]2O)[C@H](O)[C@H]1O; InChIKey QYBQUOGVPYOWBW-WLFNWXPVSA-N

Synonyms: beta-D-glucopyranosyl-(1->4)-beta-D-glucopyranosyl-(1->4)-beta-D-glucopyranosyl-(1->4)-beta-D-glucopyranosyl-(1->4)-beta-D-glucopyranosyl-(1->4)-D-glucono-1,5-lactone

ChEBI 143174

Formed in:
- O2 + D-cellohexaose => H2O2 + D-cellohexaono-1,5-lactone (rxn54705)
Consumed in:
- H2O + D-cellohexaono-1,5-lactone <=> H+ + D-cellohexaonate (rxn54714)